Class: enzyme

Members:
1. TATA-box binding protein associated factor 1: TAF1 (TATA-box binding protein associated factor 1)
2. TATA-box binding protein associated factor 1 like: TAF1L (TATA-box binding protein associated factor 1 like)

Target family: TAF1 family